Tm7sf2, transmembrane 7 superfamily member 2 (Mus musculus)

Lipid-related gene in the LIPID MAPS Proteome Database (LMP004603). Gene ID 73166. UniProt Q3V3I6.

Synonyms: 3110041O18Rik; ANG1; C14SR; Dhcr14
Map Location: 19 A 19
GO component: membrane (IEA); receptor complex (ISO)
Domains: Ergosterol biosynthesis ERG4/ERG24